Toll-like receptor signaling pathway (through LPS, TLR4, MyD88, IRAK, TAK1 and IKK-NF-kappaB cascade)(Canonical) ( Toll-like receptor signaling pathway (trough NF-kappaB) )
Source: INOH, through Pathway Commons. Organism: Homo sapiens.
Genes (19): CD14, ECSIT, IL1A, IL1B, IL1R1, IL1RAP, IRAK1, IRAK4, LBP, LY96, MAP3K7, MYD88, TAB1, TAB2, TLR4, TOLLIP, TRAF6, UBE2N, UBE2V1
Small molecules (1): lipopolysaccharide
These relations were computed from reaction records, so a cited paper may support only one of the underlying steps. Where INOH names a whole class, such as kinases, every member is listed, tested or not.

Relations between its molecules:
- lipopolysaccharide affects CD14 [PMID 10223745, 10975854, 12057914, 12176910, 14609719, 15135313 and 15 more]; LBP [PMID 14609719, 20699433, 35811015]; LY96 [PMID 14609719, 26037075]; TLR4 [PMID 10835634, 12176910, 12575980, 12848851, 14609719, 15665042 and 88 more].
- IRAK4 changes the state of IRAK1 [PMID 8599092, 10217414, 11923871, 11960013, 12217523, 12297423 and 11 more].
- TRAF6 changes the state of MAP3K7 [PMID 8638164, 10702308, 10838074, 11323434, 11460167, 12217523 and 11 more].
- Each of UBE2N, UBE2V1 changes the state of TRAF6 [PMID 10882101, 11057907, 11460167, 12217523, 12242293, 12620219 and 13 more].
- IRAK4 controls phosphorylation of IRAK1 [PMID 11960013, 12217523, 12620219, 12721283, 12893815, 14625308 and 5 more].
- Found in complexes with one another: IL1A, IL1R1, IL1RAP, IRAK1, IRAK4, MYD88, TOLLIP, TRAF6 [PMID 10465784, 12217523, 12496252, 12620219, 12893815, 15561601].
- Found in complexes with one another: IL1B, IL1R1, IL1RAP, IRAK1, IRAK4, MYD88, TOLLIP, TRAF6 [PMID 12620219, 15561601].
- Found in complexes with one another: MAP3K7, TAB1, TAB2, TRAF6, UBE2N, UBE2V1 [PMID 11057907, 11460167, 12242293, 12620219, 12893815, 14681455 and 9 more].
- Found in complexes with one another: IRAK1, IRAK4, MYD88, TLR4, TOLLIP, TRAF6 [PMID 12217523].
- Found in complexes with one another: ECSIT, IRAK1, TRAF6 [PMID 10465784, 17344420].
- Found in complexes with one another: IRAK1, MAP3K7, TAB1, TAB2 [PMID 12620219].
- Found in complexes with one another: CD14, LBP, LY96, TLR4 [PMID 12360211, 14609719, 14681455, 19252480, 33576548, 34180006].